Reaction: beta-D-glucose (MNXM1364060) + NADP(+) (MNXM5) = D-glucono-1,5-lactone (MNXM1369177) + H(+) (MNXM1) + NADPH (MNXM738702)
Mass and charge balanced.
Compounds:
- beta-D-glucose (MNXM1364060; chebi:15903), C6H12O6, charge 0, SMILES OC[C@H]1O[C@@H](O)[C@H](O)[C@@H](O)[C@@H]1O
- NADP(+) (MNXM5; chebi:58349), C21H25N7O17P3, charge -3, SMILES NC(=O)C1=CC=C[N+]([C@@H]2O[C@H](COP(=O)([O-])OP(=O)([O-])OC[C@H]3O[C@@H](N4C=NC5=C4N=CN=C5N)[C@H](OP(=O)([O-])[O-])[C@@H]3O)[C@@H](O)[C@H]2O)=C1
- D-glucono-1,5-lactone (MNXM1369177; chebi:16217), C6H10O6, charge 0, SMILES O=C1O[C@H](CO)[C@@H](O)[C@H](O)[C@H]1O
- H(+) (MNXM1; mnx:PROTON), H, charge 1, SMILES [H+]
- NADPH (MNXM738702; chebi:57783), C21H26N7O17P3, charge -4, SMILES NC(=O)C1=CN([C@@H]2O[C@H](COP(=O)([O-])OP(=O)([O-])OC[C@H]3O[C@@H](N4C=NC5=C4N=CN=C5N)[C@H](OP(=O)([O-])[O-])[C@@H]3O)[C@@H](O)[C@H]2O)C=CC1

The same reaction in each source database:
- KEGG: beta-D-Glucose + NADP+ <=> D-Glucono-1,5-lactone + NADPH + H+
- SABIO-RK: NADP+ + beta-D-Glucose = H+ + NADPH + D-Glucono-1,5-lactone
- ModelSEED: NADP + beta-D-Glucose = NADPH + H+ + Gluconolactone
- VMH: Nicotinamide adenine dinucleotide phosphate + beta D-glucose => Nicotinamide adenine dinucleotide phosphate - reduced + h + Gluconolactone

Names: beta-D-glucose:NADP+ 1-oxoreductase; beta-D-Glucose:NADP+ 1-oxoreductase; D-glucose:NADP+ 1-oxidoreductase; NADP-dependent glucose dehydrogenase; NADP-linked aldohexose dehydrogenase; R01521; glucose 1-dehydrogenase (NADP); glucose 1-dehydrogenase (NADP+); nicotinamide adenine dinucleotide phosphate-linked aldohexose dehydrogenase; glucose 1-dehydrogenase (NADP(+)); glucose 1-dehydrogenase [NAD(P)(+)]
EC numbers: 1.1.1.119 (glucose 1-dehydrogenase (NADP(+))); 1.1.1.47 (glucose 1-dehydrogenase [NAD(P)(+)])
Source identifiers: KEGG R01521, SABIO-RK 1690, ModelSEED rxn01109, VMH GNOXy
MetaNetX MNXR107039
